Pathway figure: Proposed biosynthetic pathway for antipodal notoamide metabolites
Paper: Comparative analysis of the biosynthetic systems for fungal bicyclo[2.2.2]diazaoctane indole alkaloids: the (+)/(−)-notoamide, paraherquamide and malbrancheamide pathways. Shengying Li, et al. Medchemcomm. ;3(8):987-996. PMC3511817, F3
